Organism: Chlorobium phaeovibrioides (strain DSM 265 / 1930) (Prosthecochloris vibrioformis (strain DSM 265))

Member: Elongation factor P, gene efp (Cvib_1601), UniProt A4SGK2
  Location: Cytoplasm
  Function: Involved in peptide bond synthesis. Stimulates efficient translation and peptide-bond synthesis on native or reconstituted 70S ribosomes in vitro. Probably functions indirectly by altering the affinity of the ribosome for aminoacyl-tRNA, thus increasing their reactivity as acceptors for peptidyl transferase.
  Evidence for the pathway: by sequence model

Pathway: polypeptide chain elongation (protein biosynthesis) in Chlorobium phaeovibrioides (strain DSM 265 / 1930) (Prosthecochloris vibrioformis (strain DSM 265)).
